Regulon: ChiR regulon
Species: Thermosipho africanus TCF52B
Database: RegPrecise 3
Biological process: Chitobiose utilization
Effector: Chitobiose
Regulator family: ROK
Regulator locus tag: THA_1058
Regulog: ChiR - Thermotogales
Regulator type: Transcription factor
Regulation mode: repressor
Size: 7 genes in 1 operons
Method: comparative genomics reconstruction; positions are relative to the first gene's start codon

Regulated operons:
Operon chiR-cbsA-chiX-chiY-chiZ-nagB-THA_1064
  Site: TAGTTGATTGAAACAACCAACTA at -42 (score 6.5)
  chiR (THA_1058): Regulator of chitobiose utilization ChiR, ROK family
  cbsA (THA_1059): Beta-hexosaminidase (EC 3.2.1.52)
  chiX (THA_1060): Predicted chitobiose ABC transport system II, sugar-binding protein
  chiY (THA_1061): Predicted chitobiose ABC transport system II, permease protein 1
  chiZ (THA_1062): Predicted chitobiose ABC transport system, permease protein 2
  nagB (THA_1063): Glucosamine-6-phosphate deaminase [isomerizing], alternative (EC 3.5.99.6)
  THA_1064: N-acetylglucosamine-6-phosphate deacetylase
